ARHGAP12: innate immunity interactions
Curated in InnateDB. Organism: Homo sapiens.

- Phosphorylation of ARHGAP12 by SRPK1 (phosphorylation reaction; SRPK1 as enzyme, ARHGAP12 as enzyme target). protein kinase assay, PMID 23602568